MNXR143082: Uranium(IV) exchange

Reaction: uranium(4+) (MNXM147618) [side 1] = uranium(4+) (MNXM147618) [side 2]
Mass and charge balanced. Transport between compartments.
Compounds:
- uranium(4+) (MNXM147618; chebi:32995), U, charge 4, SMILES [U+4]

The same reaction in each source database:
- BiGG EX_u4_e (Uranium(IV) exchange): Uranium(IV) [model boundary] = Uranium(IV) [extracellular]
